# ZCCHC2
Organism: Homo sapiens
Identifier: Q9C0B9
Protein name: Zinc finger CCHC domain-containing protein 2

Regulation collected from pathway and interaction resources:
1. Signalling regulators without a cited paper, each activates ZCCHC2: NPR2 [Wang]
2. FOXP3 (Forkhead box protein P3) regulates transcription of ZCCHC2 [HTRIdb; PMID 20554955]

Intercellular roles and location: intracellular